A compound

[Properties]
  Formula: C5H9NO2
  Exact mass: 115.0633
  Mol weight: 115.13

[Reactions]
  N1-Acetylspermine + Oxygen + H2O <=> Spermidine + this compound + Hydrogen peroxide (R03899, EC 1.5.3.13, 1.5.3.17)
  N1-Acetylspermidine + Oxygen + H2O <=> Putrescine + this compound + Hydrogen peroxide (R09074, EC 1.5.3.13, 1.5.3.17)

This compound is 3-Acetamidopropanal.
KEGG compound C18170

[Cross-references]
  PubChem: 96024386
  ChEBI: 30322
